HYDIN (HYDIN axonemal central pair apparatus protein)
Homo sapiens, OmniPath curated transcription factor targets

Targets, with the resources that list them (1):
- GATA4 (GATA binding protein 4): SIGNOR; PMID 32376282
